SMO: pathway-derived functional interactions
Reactome functional interaction network. Organism: Homo sapiens.

SMO acts on [activation] AKT1, GLI1, GLI2, GNAI1, GNAI2, GNAI3, GNAO1, GNAZ, GNB1, GNG2.
SMO acts on and is inhibited (-) by [activation, inhibition, same complex] SUFU.
SMO acts on and is inhibited (-) by [activation, inhibition] HDAC1, HDAC2, RAB23, RBBP4, RBBP7, SAP18, SAP30, SIN3A, SIN3B.
SMO inhibits (-) and is acted on by [activation, inhibition] PRKACA.
SMO is acted on by [activation, same complex, shared input] GRK2.
SMO is acted on by [activation] IHH.
SMO is functionally linked, without direction, to [activation, catalysis, inhibition, same complex, same reaction, shared input] PTCH1.
SMO is functionally linked, without direction, to [activation, catalysis, inhibition, same complex] GLI3.
SMO is functionally linked, without direction, to [activation, catalysis, inhibition, same reaction] SHH.
SMO is functionally linked, without direction, to [same complex, same reaction, shared input] ARRB1, ARRB2, KIF3A.
SMO is functionally linked, without direction, to [same complex, shared input] CSNK1A1, EVC, EVC2.
SMO is functionally linked, without direction, to [same reaction] BOC, CDON, GAS1, GAS8, PIK3CA, PIK3R1, STK36.